Genes enriched in plasma membrane estrogen receptor signalling pathway
Identification of a Single Nucleotide Polymorphism of Vitamin D Receptor (VDR) and Vitamin D Binding Protein (VDBP) Gene and Its Dysregulated Pathway Through VDR-VDBP Interaction Network Analysis in Vitamin D-Deficient Infertile Females. Alexander Muacevic, et al. Cureus. 2024 Mar 5;16(3). PMC10995750, F3

VDR (Vitamin D receptor)

Automatic matches of the figure's words to Homo sapiens gene names (unchecked): SMAD3, FOS, JUN, RUNX1, BAG1, GRB2, RB1, CCND3, VDR, TRRAP, TP53, PPP2CA, STAT1, POU2F1, FGR, NCOR1, NCOA6, CSNK2A1, NCOA2, NCOA1, SMARCA4
